Organism: Pseudomonas aeruginosa PAO1
Source: Abasy Atlas

Targets (3):
- PA0472, RNA polymerase sigma factor: strong evidence
- femI (PA1912), ECF sigma factor FemI: strong evidence
- pvdS (PA2426), extracytoplasmic-function sigma-70 factor: strong evidence

Regulon: PA2206 regulon
Regulator gene: transcriptional regulator
